Transcription factor: HOXA2 (homeobox A2)
Species: Homo sapiens
Database: CollecTRI
Content: signed transcription factor to target gene interactions collected from curated and text-mined resources

Repressed targets (7):
- HOXA2 (homeobox A2): ExTRI (sign from the factor's usual mode); PMID 24243817
- NKX3-2 (NK3 homeobox 2): GEREDB; PMID 16221728
- PCP4 (Purkinje cell protein 4): ExTRI (sign from the factor's usual mode); PMID 23671666
- BARX1 (BARX homeobox 1): GEREDB; PMID 19653318
- MSX1 (msh homeobox 1): GEREDB; PMID 16221728, 19653318
- BMP4 (bone morphogenetic protein 4): GEREDB; PMID 19653318
- SIX2 (SIX homeobox 2): ExTRI, NTNU curated (sign from the factor's usual mode); PMID 15634706
